Reaction class: S1a-S4a:*+*-O1d+O1d:S2a-S3a
KEGG reaction class RC03510 (atom-type changes at the reaction centre, the different atoms and the matched atoms)

## Substrate-product pairs
  S-Sulfanylglutathione / S-Sulfinatoglutathione

## Reactions
  S-Sulfanylglutathione + Oxygen <=> S-Sulfinatoglutathione (R11946)
